Data on one enzyme class from the literature (BRENDA) (part 2 of 14)
Activators (+) in Homo sapiens: sodiumdodecylsulfate [Umeki 1994a]; Protein kinase C [Umeki 1994b]; phosphate [Leseney 1999]; thyrotropin [Leseney 1999]; formyl-Met-Leu-Phe (activates) [Fu 2004]; Trp-Lys-Tyr-Met-Val-Met (activates) [Fu 2004]; thrombin (administration of thrombin to endothelial cells leads to upregulation of enzyme subunit p22phox accompanied by a delayed increase in generation of reactive oxygen species and enhanced proliferation. Existence of a positive feedback mechanism, whereby reactive oxygen species lead to elevated levels of p22phox and thus, sustained generation of reactive oxygen species as is observed in endothelial dysfunction) [Djordjevic 2005]; apigenin (apigenin reduces cell viability, and induces apoptotic cell death in a dose-dependent manner. In addition, it evokes a dose-related elevation of intracellular reactive oxygen species level. Treatment with various inhibitors of the NADPH oxidase significantly blunts both the generation of reactive oxygen species and induction of apoptosis induced by apigenin) [Choi 2007]; phorbol 12-myristate 13-acetate (upon treatment, plasma membranes from stimulated cells show an increased amount of regulatory protein Rac1, but other components of the NAD(P)H oxidase complex do not change before and after the stimulation. When the constitutively active form of Rac, Q61L or GTP-bound Rac1 is added exogenously to the membrane, superoxied anion producing activity is enhanced up to 1.5-fold above the basal level,but GDP-loaded Rac1 does not affect superoxide generating kinetics) [Nisimoto 2008]; Rac (small GTPase Rac plays a positive role in isoform Nox3 activation in the presence of subunit p47phox and either subunits p67phox or Noxa1, whereas Rac fails to upregulate Nox3 activity when p47phox is replaced with Noxo1. Expression of constitutively active Rac1 mutant Q61L enhances not only superoxide production but also membrane translocation of p67phox) [Miyano 2007]; salbutamol salbutamol treatment enhances superoxide anion production in asthma patients through nitric oxide-mediated mechanisms. It exerts beneficial antioxidant effects through activation of catalase and attenuation of lipid peroxidation [Owayed 2008]; N-formyl-L-methionyl-L-leucyl-L-phenylalanine (store-operated Ca2+ entry is required at the beginning of NADPH oxidase activation in response to N-formyl-L-methionyl-L-leucyl-L-phenylalanine in neutrophil-like HL-60 cells. When extracellular Ca2+ is initially removed, early addition of Ca2+ after stimulation causes a complete restoration of Ca2+ entry and H2O2production. Both Ca2+ entry and H2O2 production are decreased by purported SOCE blockers, 2-aminoethoxydiphenyl borane (2-APB) and SK&F 96365. Ca2+ influx in HL-60 cells relies on different membrane transient receptor potential canonical channels and Orai1 for allowing NADPH oxidase activation) [Brechard 2008]
Activators (+) in Homo sapiens: presence of Candida albicans does not activate NADPH oxidase in dendritic cells [Donini 2007]; phorbol 12-myristate 13-acetate (stimualtion. Treated dendritic cells are are more competent in killing Candida albicans) [Donini 2007]; 5-cyclopropyl-2-[1-(2-fluoro-benzyl)-1H-pyrazolo[3,4-b] pyridin-3-yl]-pyrimidin-4-ylamine (i.e. BAY 41-2272. THP-1 cells treated with BAY 41-2272 for 48 h significantly increase the superoxide anion release. BAY 41-2272 increases subunit gp91phox gene expression and causes a significant increase in cGMP and cAMP levels) [Borges de Oliveira-Junior 2007]; isoobtusilactone A (isoobtusilactone A elicits a concentration-dependent growth impediment with IC50 value of 37.5 microM. Treated cells also display transient increase of reactive oxygen species during the earlier stage of the experiment, followed by the disruption of mitochondrial transmembrane potential. The presence of a reactive oxygen species scavenger N-acetyl-L-cysteine and the inhibitor of NADPH oxidase diphenyleneiodonium chloride block reactive oxygen species production and the subsequent apoptotic cell death) [Chen 2007c]; cytochalasin D (enhancement of basal and hyperoxia-induced reactive oxygen species formation) [Usatyuk 2007]; latrunculin A (enhancement of basal and hyperoxia-induced reactive oxygen species formation) [Usatyuk 2007]; formyl-Met-Leu-Phe (stimulation. In addition, heterologous expression of subunit p40phox markedly enhances superoxide production in stimulated cells. Upon stimulation with phorbol 12-myristate 13-acetate or formyl-Met-Leu-Phe, p40phox translocates to plasma membrane in a p67phox- and p47phox-dependent manner) [Chen 2007d]; phorbol 12-myristate 13-acetate (stimulation. In addition, heterologous expression of subunit p40phox markedly enhances superoxide production in stimulated cells. Upon stimulation with phorbol 12-myristate 13-acetate or formyl-Met-Leu-Phe, p40phox translocates to plasma membrane in a p67phox- and p47phox-dependent manner) [Chen 2007d]; phosphatidylinositol 3-phosphate (subunit p40phox phosphatidylinositol 3-phosphate binding PX domain has phosphatidylinositol 3-phosphate-dependent and -independent functions. Translocation of subunit p67phox requires the PX domain but not 3-phosphoinositide binding. Activation of the oxidase by p40phox, however, requires both phosphatidylinositol 3-phosphate binding and an Src homology 3 domain competent to bind to poly-Pro ligands) [Bissonnette 2008]; A23187 (calcium ionophore. HaCaT keratinocytes overexpressing calcium- and arachidonic acid binding proteins S100A8/S100A9 showed enhanced, transient reactive oxygen species generation in response to A23187, as well as nuclear factor kappaB activation and increase in interleukin-8 mRNA levels) [Benedyk 2007]
Activators (+) in Homo sapiens: phorbol 12-myristate 13-acetate (after transfection with calcium- and arachidonic acid binding proteins S100A8/S100A9 genes, HeLa cells show dramatically increased activation of NAD(P)H oxidase in presence of phorbol 12-myristate 13-acetate) [Benedyk 2007]; tumor necrosis factor-alpha (treatment of monocytic cells and isolated monocytes results in up-regulation of the NAD(P)H oxidase gene, neutrophil cytosolic factor 2. Treated cells have increased levels of mRNA and up-regulated expression of NADPH oxidase subunits p47phox, p67phox, and gp91phox, as well as increased oxidase activity. Pharmacological inhibitors of NF-kappaB activation block tumor necrosis factor-induced up-regulation, which correlates with a reduction in expression of the corresponding oxidase proteins and decreased superoxide anion production) [Gauss 2007]; (+)-(S)-2-(6-methoxynaphthalen-2-yl)propanoic acid (i.e. naproxen, nonsteroidal anti-inflammatory drug. Treatment increases isoform Nox2 expression in endothelial cells and diminishes production of bioactive nitric oxide. In healthy volunteers, treatment reduces nitroglycerin-induced, nitric oxide-mediated vasodilatation of the brachial artery) [Li 2008b]; 2-(2-(2,6-dichlorophenylamino)-phenyl)acetic acid (i.e. diclofenac, nonsteroidal anti-inflammatory drug. Treatment increases isoform Nox2 expression in endothelial cells and diminishes production of bioactive nitric oxide. In healthy volunteers, treatment reduces nitroglycerin-induced, nitric oxide-mediated vasodilatation of the brachial artery) [Li 2008b]; 4-(4-methylsulfonylphenyl)-3-phenyl-5H-furan-2-one (i.e. rofecoxib, nonsteroidal anti-inflammatory drug. Treatment increases isoform Nox2 expression in endothelial cells and diminishes production of bioactive nitric oxide. In healthy volunteers, treatment reduces nitroglycerin-induced, nitric oxide-mediated vasodilatation of the brachial artery) [Li 2008b]; 4-[5-(4-methylphenyl)-3-(trifluoromethyl)pyrazol-1-yl]benzenesulfonamide (i.e. celecoxib, nonsteroidal anti-inflammatory drug. Treatment increases isoform Nox2 expression in endothelial cells and diminishes production of bioactive nitric oxide. In healthy volunteers, treatment reduces nitroglycerin-induced, nitric oxide-mediated vasodilatation of the brachial artery) [Li 2008b]; NADPH oxidase can be activated in a cell-free system by mixing cytosol and plasma membranes isolated from resting neutrophils or macrophages in the presence of Mg2+, GTP and an anionic amphiphile such as arachidonic acid or sodium dodecyl sulfate [El-Benna 2010]
Activators (+) in Homo sapiens: angiotensin II (potent stimulator of NAD(P)H oxidase O2- production in the vasculature) [Gao 2009]; A23127 (a calcium ionophore) [El-Benna 2012]; formyl-Met-Leu-Phe [El-Benna 2012]; ionomycin [El-Benna 2012]; activation of NADPH oxidase in phagocytes can be induced by a large number of inflammatory stimuli such as opsonized bacteria, opsonized zymosan, bacterial formylated peptides such as formyl-Met-Leu-Phe, C5a and platelet-activating factor, and also by pharmacological agents such as calcium ionophores A23127, ionomycin and PKC activators such as phorbol myristate acetate. In intact cells, NADPH oxidase activation is accompanied by phosphorylation of enzyme components p47phox, p67phox, p40phox, p22phox and gp91phox, along with several protein-protein interactions. In human neutrophils, various protein kinases have been implicated in the activation of NADPH oxidase, among which the PKC and MAP kinase families appear to play a major role [El-Benna 2012]; peptide C5a [El-Benna 2012]; phorbol myristate acetate [El-Benna 2012]; platelet-activating factor [El-Benna 2012]; angiotensin II (stimulates Nox1) [Lassegue 2012]; betaPix (a Rac1 guanine nucleotide exchange factor, appears to be constitutively bound to Nox1 and essential for its activity) [Lassegue 2012]; H2O2 (Nox5 can be upregulated and activated by minute concentrations of hydrogen peroxide) [Lassegue 2012]; heat shock protein 90 (binding of heat shock protein 90 to the C-terminus of Nox5 appears to stabilize the protein and enhance expression and activity) [Lassegue 2012]; interleukin-1beta (stimulates Nox1) [Lassegue 2012]; agonists appear to stimulate Nox1 in specific locations, thus determining where superoxide is produced: extracellularly by muscarinic agonists and thrombin, in endosomes by IL-1beta and TNF-alpha, both inside and outside cells by angiotensin II. Nox activators comprise p67phox and the structurally similar Noxa1. In colon the cytosolic subunits p47phox and p67phox are not expressed and are replaced by Noxo1 and Noxa1. Besides p47phox, other possible organizers include Tks4 and Tks5, two Src substrates with a PX domain and multiple SH3 domains capable of binding p22phox and Noxa1, but not p67phox. Cdc42 cannot activate Nox1 [Lassegue 2012]; NOXA1 (in contrast to its Noxo1 partner, Noxa1 activity appears to be tightly regulated. Noxa1 contains four Rac-binding TPR motifs, a Nox activation domain and an SH3 domain that interacts with the prolinerich region of an organizer subunit, But the p40phox-binding PB1 domain is not well conserved and the SH3 domain in the middle of the molecule is missing. Phosphorylation of Noxa1 by protein kinase A favors binding to 14-3-3 and dissociation from Nox1, whereas other kinases appear to decrease Noxa1 affinity for Rac1 and Nox1. In contrast, phosphorylation of Noxa1 by Src on tyrosine 110 increases Nox1 activity) [Lassegue 2012]
Activators (+) in Homo sapiens: NOXO1 (In contrast to its Noxo1 partner, Noxa1 activity appears to be tightly regulated. Unlike p47phox, because Noxo1 lacks an autoinhibitory domain, it is thought to constitutively bind the cytochrome, but similar to p47phox, Noxo1 facilitates oxidase assembly by binding both an activator subunit and p22phox. The proline-rich region of Noxo1 binds to an SH3 domain of the activator, whereas the tandem SH3 domains of Noxo1 bind to the proline-rich region of p22phox. Noxo1 also binds to the dehydrogenase domain of Nox1. The PX domain of Noxo1 provides an essential affinity for membrane phosphoinositides) [Lassegue 2012]; p67phox (activation domain of p67phox triggers FAD reduction by Nox2. P40phox appears to increase oxidase activity in cooperation with p47phox not by inducing translocation to the membrane, but by retaining the oxidase at the phagosome) [Lassegue 2012]; Poldip2 (reactive oxygen species production is enhanced by the multifunctional Poldip2, which also interacts with p22phox, presumably at the beginning of the cytosolic C-terminus, upstream of the region dispensable for Nox4 activity) [Lassegue 2012]; Rac1 (in addition to cytosolic organizers and activators, Nox1 also requires Rac1 for activity. Rac1 interacts directly with the C-terminus of Nox1, even in the absence of Noxa1. Nox1 is stimulated by constitutively active Rac1 and inhibited by Rac1 knockdown. Rac1 provides a crucial mechanism for activation by agonists, particularly in cells that exclusively express Nox1/Noxo1/Noxal. Rac1 does not activate Nox4 in transfected cells. Rac1 may participate in Nox5 activation) [Lassegue 2012]; thrombin (stimulates Nox1 extracellularly) [Lassegue 2012]; TNF-alpha (stimulates Nox1) [Lassegue 2012]
Inhibitors (-) in Homo sapiens: 15-cis-(4-propyl-cyclohexyl)-16,17,18,19,20-pentanor-9-deoxy-9alpha,6-nitrilo-prostaglandin F1 methyl ester (0.021 mM, 50% inhibition of the enzyme in neutrophils possible due to scavenging of O2-, inhibition of SDS-induced activation in cell free extracts, 0.22 mM, 50% inhibition) [Umeki 1994a]; 5-(E)-6,9-deoxa-6,9alpha-methylene-15-cyclopentyl-16,17,18,19,20-pentanor-prostaglandin I2 (inhibition of sodiumdodecylsulfate-induced activation in cell free extracts, 0.17 mM, 50% inhibition) [Umeki 1994a]; prostaglandin E1 (inhibition of sodiumdodecylsulfate-induced activation in cell free extracts, 0.044 mM, 50% inhibition) [Umeki 1994a]; diphenylene iodonium [De Deken 2002, El-Benna 2010, Gao 2009]; unidentified inhibitor found in 3000 g particulate fraction from patients with Grave's disease [Leseney 1999]; methimazol (partial) [Ferreira 2003]; propylthiouracil (partial) [Ferreira 2003]; apocynin (enzyme inhibitor, pretreatment of cells completely blocks insulin-stimulated activation of hypoxia-inducible factor 1) [Biswas 2006]; diphenylene iodinium chloride (enzyme inhibitor, pretreatment of cells completely blocks insulin-stimulated activation of hypoxia-inducible factor 1) [Biswas 2006]; betaPix (guanine nucleotide exchange factor, overexpression of the central PH domain of betaPix results in inhibition of superoxide anion generation in response to EGF) [Park 2006]; (-)-epicatechin glucuronide (acts both as a superoxide anion scavenger,and inhibitory to NAD(P)H oxidase, with apocynin-like mode of NADPH oxidase inhibition) [Steffen 2008]; 3'-(or 4'-)methylluteolin [Steffen 2008]; 3'-O-methyl epicatechin [Steffen 2008]; 4'-O-methyl epicatechin [Steffen 2008]; COMT-methylated procyanidin B2 [Steffen 2008]; dihydrokaempferol [Steffen 2008]; dihydrotamarixetin [Steffen 2008]; diosmetin [Steffen 2008]; epicatechin gallate [Steffen 2008]; epigallocatechin [Steffen 2008]; epigallocatechin gallate [Steffen 2008]; ferulic acid [Steffen 2008]; hesperetin [Steffen 2008]; isorhamnetin [Steffen 2008]; isorhamnetin glucuronide [Steffen 2008]; epicatechin is a superoxide anion scavenger, but not inhibitory to NAD(P)H oxidase. HUVEC cells are able to convert (-)-epicatechin to its inhibitory O-methyl esters. IC50-values of (-)epicatechin and (+)catechin are above 0.1 mM in cell lysates [Steffen 2008]; naringenin [Steffen 2008]; procyanidin B2 (acts both as a superoxide anion scavenger, and inhibitory to NAD(P)H oxidase, with apocynin-like mode of NADPH oxidase inhibition) [Steffen 2008]
Inhibitors (-) in Homo sapiens: quercetin glucuronide [Steffen 2008]; tamarixetin [Steffen 2008]; apocynin (significantly blunts both the generation of reactive oxygen species and induction of apoptosis induced by apigenin) [Choi 2007]; diphenylene iodonium (significantly blunts both the generation of reactive oxygen species and induction of apoptosis induced by apigenin) [Choi 2007]; neopterin (significantly blunts both the generation of reactive oxygen species and induction of apoptosis induced by apigenin) [Choi 2007]; rosiglitazone (activates 5'-AMP-activated protein kinase which, in turn, prevents hyperactivity of NAD(P)H oxidase induced by high glucose, possibly through protein kinase C inhibition. Rosiglitazone protects endothelial cells against glucose-induced oxidative stress with an 5'-AMP-activated protein kinase-dependent and a PPARgamma-independent mechanism) [Ceolotto 2007]; (-)-epicatechin (serves as prodrug for conversion into apocynin-like NAD(P)H oxidase inhibitors) [Steffen 2007]; O-methyl-epicatechin (inhibits endothelial NAD(P)H oxidase activity and prevents superoxide anion formation) [Steffen 2007]; (-)-epigallocatechin gallate (inhibition of intracellular reactive oxygen species generation) [Nishikawa 2007]; diphenyleneiodonium (inhibition of NAD(P)H oxidase abolishes depolarisation of the neutrophil plasma membrane by electron current) [Ahluwalia 2008]; endothelin-1 (inhibits NADPH oxidase activity, superoxide generation, and cell proliferation in human abdominal aortic endothelial cells via the ETB1-Pyk2-Rac1-Nox1 pathway. Endothelin-1 significantly attenuates NADPH oxidase activity and cell proliferation, which can be abolished by silencing of the Nox1 gene. RNA interference silencing of ETB1 receptors significantly increases NADPH oxidase activity, and blocks the inhibitory effect of endothelin-1 on NADPH oxidase activity. Endothelin-1 also attenuates angiotensin II-induced activation of NADPH oxidase and cell proliferation) [Dammanahalli 2008]; presence of Candida albicans inhibits by contrasting the assembly of the enzyme on dedritic cell's plasma membrane [Donini 2007]; honokiol (submicromolar concentrations of honokiol suppress the increases of NADPH oxidase activity, Rac-1 phosphorylation, p22phox protein expression, and reactive oxygen species production in high glucose-stimulated HUVEC cells. Honokiol also suppresses high glucose-induced cyclooxygenase-2 upregulation and prostaglandin E2 production. Honokiol can reduce increased caspase-3 activity and the subsequent apoptosis and cell death triggered by high glucose medium) [Sheu 2008]
Inhibitors (-) in Homo sapiens: bilirubin (bilirubin concentration-dependently reduces NADPH oxidase-dependent superoxide production stimulated by phorbol 12-myristate 13-acetate) [Datla 2007b]; phallacidin (pretreatment of human pulmonary artery endothelial cells before induction of hyperoxia attenuates hyperoxia-induced cortical actin thickening and reactive oxygen species production) [Usatyuk 2007]; diphenylene iodonium (inhibition of NADPH oxidase. In cells deficient for von Hippel-Lindau tumor suppressor gene, presence of diphenyleneiodonium decreases the expression of hypoxia-inducible factor 2alpha) [Block 2007]; betulinic acid (attenuates the expression of NAD(P)H oxidase subunits Nox4 and p22phox, thereby reducing oxidative stress and improving endothelial nitric oxide synthase function. Treated cells show in increased production of bioactive nitric oxide) [Steinkamp-Fenske 2007]; diphenylene iodinium (treatment of NB-4 cells blocks basal generation of reactive oxygen species and arsenic trioxide-induced apoptosis) [Wang 2008]; 4-(2-amino-ethyl)-benzolsulphonyl-fluoride [El-Benna 2010]; 4-(2-aminoethyl)-benzenesulfonyl fluoride [El-Benna 2010]; apocynin (poor inhibitor of NADPH oxidase) [El-Benna 2010]; AYRRNSVRFL (inhibits NADPH oxidase activation) [El-Benna 2010]; FAVHHDEEKDVITG [El-Benna 2010]; FLRGSSACCSTRVRRQL [El-Benna 2010]; trimer hydroxylated quinone is the major active compound in AOP-1, with strong inhibitory activity against vascular endothelial cell NADPH oxidase with an IC50 of 0.000031 mM at 22°C, pH not specified in the publication [El-Benna 2010]; Phenylarsine oxide [El-Benna 2010]; RGVHFIF [El-Benna 2010]; RSRKRLSQDAYRRNSVRF (inhibits NADPH oxidase activation) [El-Benna 2010]; SNSESGPRGVHFIFNKEN [El-Benna 2010]; VAS3947 (i.e. 3-benzyl-7-(2-oxazolyl)thio-1,2,3-triazolo[4,5-d]pyrimidine, specific low micromolar NADPH oxidase inhibitor) [El-Benna 2010]; apocynin (selective NAD(P)H oxidase inhibitor) [Wang 2010]; apocynin (i.e. 4-hydroxy-3-methoxy-acetophenone, complete inhibition at 1 mM) [Maraldi 2009]; diphenyleneiodonium (complete inhibition at 0.01 mM) [Maraldi 2009]; Francisella tularensis inhibits NADPH oxidase activity in a cell-free assay; the regulatory factor fevR is essential for NADPH oxidase inhibition, whereas iglI and iglJ, candidate secretion system effectors, and the acid phosphatase acpA are not [McCaffrey 2010]; (2Z)-2-(5-hydroxy-4,6-dimethyl-2-oxo-1,2-dihydro-3H-indol-3-ylidene)-N,N-di(prop-2-en-1-yl)hydrazinecarbothioamide (complete inhibition at 0.01 mM) [Borbely 2010]
Inhibitors (-) in Homo sapiens: (3Z)-3-(3,4-dihydroxybenzylidene)-5-nitro-1,3-dihydro-2H-indol-2-one (complete inhibition at 0.01 mM) [Borbely 2010]; (3Z)-3-[4-hydroxy-3,5-di(propan-2-yl)benzylidene]-1,3-dihydro-2H-indol-2-one (complete inhibition at 0.01 mM) [Borbely 2010]; 2,3,8,9-tetrahydroxy-5-(2-hydroxy-5-nitrobenzyl)phenanthridin-6(5H)-one (complete inhibition at 0.01 mM) [Borbely 2010]; 2,3,8,9-tetrahydroxy-5-(3-nitrobenzyl)phenanthridin-6(5H)-one (complete inhibition at 0.01 mM) [Borbely 2010]; 2,3,8,9-tetrahydroxy-5-(4-nitrobenzyl)phenanthridin-6(5H)-one (93% inhibition at 0.01 mM) [Borbely 2010]; 2,3,8,9-tetrahydroxy-5-[2-(phenylsulfonyl)benzyl]phenanthridin-6(5H)-one (95% inhibition at 0.01 mM) [Borbely 2010]; 2-(1,3-benzothiazol-2-yl)-4-ethyl-5-(2-methoxyethyl)-1H-pyrazolo[4,3-c]pyridine-3,6(2H,5H)-dione [Borbely 2010]; 2-(3,4-dihydroxyphenyl)-3,7-dihydroxy-6-methoxy-4H-chromen-4-one (complete inhibition at 0.01 mM) [Borbely 2010]; 2-(3,4-dihydroxyphenyl)-5,7-dihydroxy-4H-chromen-4-one (complete inhibition at 0.01 mM) [Borbely 2010]; 2-(3,4-dihydroxyphenyl)-5-hydroxy-3,7-dimethoxy-4H-chromen-4-one (88% inhibition at 0.01 mM) [Borbely 2010]; 2-hydroxy-5-[(2-hydroxybenzyl)amino]benzoic acid (89% inhibition at 0.01 mM) [Borbely 2010]; 2-[(2,3,8,9-tetrahydroxy-6-oxophenanthridin-5(6H)-yl)methyl]benzonitrile (97% inhibition at 0.01 mM) [Borbely 2010]; 2-[(2E)-2-(3,4-dihydroxybenzylidene)hydrazinyl]-N-(3-nitrophenyl)-2-oxoacetamide (96% inhibition at 0.01 mM) [Borbely 2010]; 3,5,7-trihydroxy-2-(4-hydroxy-3-methylphenyl)-4H-chromen-4-one (94% inhibition at 0.01 mM) [Borbely 2010]; 3,5,7-trihydroxy-2-(4-hydroxyphenyl)-4H-chromen-4-one (complete inhibition at 0.01 mM) [Borbely 2010]; 3-(3,4-dihydroxycyclohexa-2,4-dien-1-yl)-2,7-dihydroxy-4H-chromen-4-one (86% inhibition at 0.01 mM) [Borbely 2010]; 3-(3-chlorophenyl)-N-[4-(piperidin-4-yl)phenyl]pyrazolo[1,5-a]pyrimidine-5-carboxamide [Borbely 2010]; 5,7-dihydroxy-2-(4-hydroxyphenyl)-4H-chromen-4-one (complete inhibition at 0.01 mM) [Borbely 2010]; 5-[(2,5-dihydroxybenzyl)amino]-2-hydroxybenzoic acid (82% inhibition at 0.01 mM) [Borbely 2010]; abruquinone C [Borbely 2010]; apocynin [Borbely 2010, Laleu 2010]; gliotoxin [Borbely 2010]; gomisin C [Borbely 2010]; honokiol [Borbely 2010]; magnolol [Borbely 2010]; methyl 2-hydroxy-5-[(2-hydroxybenzyl)amino]benzoate (91% inhibition at 0.01 mM) [Borbely 2010]; N'1,N'2-bis[(E)-(2,3-dihydroxyphenyl)methylidene]ethanedihydrazide (complete inhibition at 0.01 mM) [Borbely 2010]
Inhibitors (-) in Homo sapiens: N'1,N'2-bis[(E)-(3,4-dihydroxyphenyl)methylidene]ethanedihydrazide (complete inhibition at 0.01 mM) [Borbely 2010]; N-(1-cyclohexylethyl)-4-phenylphthalazin-1-amine [Borbely 2010]; N-(3-aminophenyl)-N'-[1-(4-hydroxy-3-methoxyphenyl)ethyl]ethanediamide (complete inhibition at 0.01 mM) [Borbely 2010]; N-[(3Z)-3-(4-hydroxy-3-methoxybenzylidene)-2-oxo-2,3-dihydro-1H-indol-5-yl]acetamide (complete inhibition at 0.01 mM) [Borbely 2010]; N-[1-(3,4-dihydroxyphenyl)ethyl]-N'-(3-nitrophenyl)ethanediamide (complete inhibition at 0.01 mM) [Borbely 2010]; N4-(3-aminophenyl)[1]benzothieno[3,2-d]pyrimidine-4,8-diamine (98% inhibition at 0.01 mM) [Borbely 2010]; N4-(4-aminophenyl)[1]benzothieno[3,2-d]pyrimidine-4,8-diamine (complete inhibition at 0.01 mM) [Borbely 2010]; neopterin [Borbely 2010]; norathyriol [Borbely 2010]; perhexilline [Borbely 2010]; prodigiosin [Borbely 2010]; quercetin 3-O-alpha-D-glucopyranoside (complete inhibition at 0.01 mM) [Borbely 2010]; S17834 [Borbely 2010, Laleu 2010]; VAS2870 [Borbely 2010, Laleu 2010]; 1-(2-chlorobenzyl)-4-methyl-5-[3-(2-oxopyrrolidin-1-yl)propyl]-2-phenyl-1H-pyrazolo[4,3-c]pyridine-3,6(2H,5H)-dione [Laleu 2010]; 1-(4-fluorobenzyl)-5-[2-(1H-indol-3-yl)ethyl]-4-methyl-2-phenyl-1H-pyrazolo[4,3-c]pyridine-3,6(2H,5H)-dione [Laleu 2010]; 1-acetyl-2-(2-chlorophenyl)-4-methyl-5-(pyridin-3-ylmethyl)-1H-pyrazolo[4,3-c]pyridine-3,6(2H,5H)-dione [Laleu 2010]; 1-acetyl-4-methyl-2-(2-methylphenyl)-5-(pyridin-3-ylmethyl)-1H-pyrazolo[4,3-c]pyridine-3,6(2H,5H)-dione [Laleu 2010]; 1-acetyl-4-methyl-2-phenyl-5-(pyridin-3-ylmethyl)-1H-pyrazolo[4,3-c]pyridine-3,6(2H,5H)-dione [Laleu 2010]; 1-[(3-methoxyphenyl)acetyl]-4-methyl-2-phenyl-5-(pyridin-3-ylmethyl)-1H-pyrazolo[4,3-c]pyridine-3,6(2H,5H)-dione [Laleu 2010]; 2,4,5-trimethyl-1H-pyrazolo[4,3-c]pyridine-3,6(2H,5H)-dione [Laleu 2010]; 2,4-dimethyl-3-methylidene-5-(pyridin-2-ylmethyl)-1,2,3,5-tetrahydro-6H-pyrazolo[4,3-c]pyridin-6-one [Laleu 2010]; 2-(1,3-benzothiazol-2-yl)-1-(2-chlorobenzyl)-4-methyl-5-(morpholin-4-yl)-1H-pyrazolo[4,3-c]pyridine-3,6(2H,5H)-dione [Laleu 2010]; 2-(1,3-benzothiazol-2-yl)-4-methyl-1-(pyridin-2-ylmethyl)-5-(tetrahydrofuran-2-ylmethyl)-1H-pyrazolo[4,3-c]pyridine-3,6(2H,5H)-dione [Laleu 2010]; 2-(1,3-benzothiazol-2-yl)-4-methyl-5-(morpholin-4-yl)-1H-pyrazolo[4,3-c]pyridine-3,6(2H,5H)-dione [Laleu 2010]; 2-(1,3-benzothiazol-2-yl)-5-[2-(1H-imidazol-4-yl)ethyl]-4-methyl-1H-pyrazolo[4,3-c]pyridine-3,6(2H,5H)-dione [Laleu 2010]; 2-(1,3-benzothiazol-2-yl)-5-[2-(1H-indol-3-yl)ethyl]-4-methyl-1H-pyrazolo[4,3-c]pyridine-3,6(2H,5H)-dione [Laleu 2010]

Enzyme: EC 1.6.3.1: NAD(P)H oxidase (H2O2-forming).

References:
[Umeki 1994a] Umeki, S. Prostaglandin E1 and analogs of prostacyclin influencing superoxide production by the human neutrophil NADPH oxidase system (1994), Int. J. Biochem., 26, 1003-1008.
[Umeki 1994b] Umeki, S. Mechanisms for the activation/electron transfer of neutrophil NADPH-oxidase complex and molecular pathology of chronic granulomatous disease (1994), Ann. Hematol., 68, 267-277.
[De Deken 2002] De Deken, X.; Wang, D.; Dumont, J.E.; Miot, F. Characterization of ThOX proteins as components of the thyroid H2O2-generating system (2002), Exp. Cell Res., 273, 187-196.
[Leseney 1999] Leseney, A.M.; Deme, D.; Legue, O.; Ohayon, R.; Chanson, P.; Sales, J.P.; Pires de Carvalho, D.; Dupuy, C.; Virion, A. Biochemical characterization of a Ca2+/NAD(P)H-dependent H2O2 generator in human thyroid tissue (1999), Biochimie, 81, 373-380.
[Ferreira 2003] Ferreira, A.C.F.; Cardoso, L.d.C.; Rosenthal, D.; Pires de Carvalho, D. Thyroid Ca2+/NADPH-dependent H2O2 generation is partially inhibited by propylthiouracil and methimazole (2003), Eur. J. Biochem., 270, 2363-2368.
[Fu 2004] Fu, H.; Bylund, J.; Karlsson, A.; Pellme, S.; Dahlgren, C. The mechanism for activation of the neutrophil NADPH-oxidase by the peptides formyl-Met-Leu-Phe and Trp-Lys-Tyr-Met-Val-Met differs from that for interleukin-8 (2004), Immunology, 112, 201-210.
[Biswas 2006] Biswas, S.; Gupta, M.K.; Chattopadhyay, D.; Mukhopadhyay, C.K. Insulin-induced activation of hypoxia inducible factor-1 requires generation of reactive oxygen species by NADPH oxidase (2006), Am. J. Physiol. Heart Circ. Physiol., 292, 758-766.
[Park 2006] Park, H.S.; Park, D.; Bae, Y.S. Molecular interaction of NADPH oxidase 1 with betaPix and Nox Organizer 1 (2006), Biochem. Biophys. Res. Commun., 339, 985-990.
[Djordjevic 2005] Djordjevic, T.; Pogrebniak, A.; BelAiba, R.S.; Bonello, S.; Wotzlaw, C.; Acker, H.; Hess, J.; Goerlach, A. The expression of the NADPH oxidase subunit p22phox is regulated by a redox-sensitive pathway in endothelial cells (2005), Free Radic. Biol. Med., 38, 616-630.
[Steffen 2008] Steffen, Y.; Gruber, C.; Schewe, T.; Sies, H. Mono-O-methylated flavanols and other flavonoids as inhibitors of endothelial NADPH oxidase (2008), Arch. Biochem. Biophys., 469, 209-219.
[Choi 2007] Choi, S.I.; Jeong, C.S.; Cho, S.Y.; Lee, Y.S. Mechanism of apoptosis induced by apigenin in HepG2 human hepatoma cells: involvement of reactive oxygen species generated by NADPH oxidase (2007), Arch. Pharm. Res., 30, 1328-1335.
[Ceolotto 2007] Ceolotto, G.; Gallo, A.; Papparella, I.; Franco, L.; Murphy, E.; Iori, E.; Pagnin, E.; Fadini, G.P.; Albiero, M.; Semplicini, A.; Avogaro, A. Rosiglitazone reduces glucose-induced oxidative stress mediated by NAD(P)H oxidase via AMPK-dependent mechanism (2007), Arterioscler. Thromb. Vasc. Biol., 27, 2627-2633.
[Steffen 2007] Steffen, Y.; Schewe, T.; Sies, H. (-)-Epicatechin elevates nitric oxide in endothelial cells via inhibition of NADPH oxidase (2007), Biochem. Biophys. Res. Commun., 359, 828-833.
[Nishikawa 2007] Nishikawa, H.; Wakano, K.; Kitani, S. Inhibition of NADPH oxidase subunits translocation by tea catechin EGCG in mast cell (2007), Biochem. Biophys. Res. Commun., 362, 504-509.
[Ahluwalia 2008] Ahluwalia, J. Characterisation of electron currents generated by the human neutrophil NADPH oxidase (2008), Biochem. Biophys. Res. Commun., 368, 656-661.
[Nisimoto 2008] Nisimoto, Y.; Tsubouchi, R.; Diebold, B.A.; Qiao, S.; Ogawa, H.; Ohara, T.; Tamura, M. Activation of NADPH oxidase 1 in tumor colon epithelial cell (2008), Biochem. J., 415, 57-65.
[Miyano 2007] Miyano, K.; Sumimoto, H. Role of the small GTPase Rac in p22phox-dependent NADPH oxidases (2007), Biochimie, 89, 1133-1144.
[Owayed 2008] Owayed, A.; Dhaunsi, G.S.; Al-Mukhaizeem, F. Nitric oxide-mediated activation of NADPH oxidase by salbutamol during acute asthma in children (2008), Cell Biochem. Funct., 26, 603-608.
[Brechard 2008] Brechard, S.; Melchior, C.; Plancon, S.; Schenten, V.; Tschirhart, E.J. Store-operated Ca(2+) channels formed by TRPC1, TRPC6 and Orai1 and non-store-operated channels formed by TRPC3 are involved in the regulation of NADPH oxidase in HL-60 granulocytes (2008), Cell Calcium, 44, 492-506.
[Dammanahalli 2008] Dammanahalli, J.K.; Sun, Z. Endothelin-1 inhibits NADPH oxidase activity in human abdominal aortic endothelial cells: A novel function of ETB1 receptors (2008), Endocrinology, 149, 4979-4987.
[Donini 2007] Donini, M.; Zenaro, E.; Tamassia, N.; Dusi, S. NADPH oxidase of human dendritic cells: role in Candida albicans killing and regulation by interferons, dectin-1 and CD206 (2007), Eur. J. Immunol., 37, 1194-1203.
[Borges de Oliveira-Junior 2007] Borges de Oliveira-Junior, E.; Thomazzi, S.M.; Rehder, J.; Antunes, E.; Condino-Neto, A. Effects of BAY 41-2272, an activator of nitric oxide-independent site of soluble guanylate cyclase, on human NADPH oxidase system from THP-1 cells (2007), Eur. J. Pharmacol., 567, 43-49.
[Chen 2007c] Chen, C.Y.; Liu, T.Z.; Chen, C.H.; Wu, C.C.; Cheng, J.T.; Yiin, S.J.; Shih, M.K.; Wu, M.J.; Chern, C.L. Isoobtusilactone A-induced apoptosis in human hepatoma Hep G2 cells is mediated via increased NADPH oxidase-derived reactive oxygen species (ROS) production and the mitochondria-associated apoptotic mechanisms (2007), Food Chem. Toxicol., 45, 1268-1276.
[Sheu 2008] Sheu, M.L.; Chiang, C.K.; Tsai, K.S.; Ho, F.M.; Weng, T.I.; Wu, H.Y.; Liu, S.H. Inhibition of NADPH oxidase-related oxidative stress-triggered signaling by honokiol suppresses high glucose-induced human endothelial cell apoptosis (2008), Free Radic. Biol. Med., 44, 2043-2050.
[Datla 2007b] Datla, S.R.; Dusting, G.J.; Mori, T.A.; Taylor, C.J.; Croft, K.D.; Jiang, F. Induction of heme oxygenase-1 in vivo suppresses NADPH oxidase derived oxidative stress (2007), Hypertension, 50, 636-642.
[Usatyuk 2007] Usatyuk, P.V.; Romer, L.H.; He, D.; Parinandi, N.L.; Kleinberg, M.E.; Zhan, S.; Jacobson, J.R.; Dudek, S.M.; Pendyala, S.; Garcia, J.G.; Natarajan, V. Regulation of hyperoxia-induced NADPH oxidase activation in human lung endothelial cells by the actin cytoskeleton and cortactin (2007), J. Biol. Chem., 282, 23284-23295.
[Chen 2007d] Chen, J.; He, R.; Minshall, R.D.; Dinauer, M.C.; Ye, R.D. Characterization of a mutation in the Phox homology domain of the NADPH oxidase component p40phox identifies a mechanism for negative regulation of superoxide production (2007), J. Biol. Chem., 282, 30273-30284.
[Block 2007] Block, K.; Gorin, Y.; Hoover, P.; Williams, P.; Chelmicki, T.; Clark, R.A.; Yoneda, T.; Abboud, H.E. NAD(P)H oxidases regulate HIF-2alpha protein expression (2007), J. Biol. Chem., 282, 8019-8026.
[Bissonnette 2008] Bissonnette, S.A.; Glazier, C.M.; Stewart, M.Q.; Brown, G.E.; Ellson, C.D.; Yaffe, M.B. Phosphatidylinositol 3-phosphate-dependent and -independent functions of p40phox in activation of the neutrophil NADPH oxidase (2008), J. Biol. Chem., 283, 2108-2119.
[Benedyk 2007] Benedyk, M.; Sopalla, C.; Nacken, W.; Bode, G.; Melkonyan, H.; Banfi, B.; Kerkhoff, C. HaCaT keratinocytes overexpressing the S100 proteins S100A8 and S100A9 show increased NADPH oxidase and NF-kappaB activities (2007), J. Invest. Dermatol., 127, 2001-2011.
[Gauss 2007] Gauss, K.A.; Nelson-Overton, L.K.; Siemsen, D.W.; Gao, Y.; DeLeo, F.R.; Quinn, M.T. Role of NF-kappaB in transcriptional regulation of the phagocyte NADPH oxidase by tumor necrosis factor-alpha (2007), J. Leukoc. Biol., 82, 729-741.
[Steinkamp-Fenske 2007] Steinkamp-Fenske, K.; Bollinger, L.; Xu, H.; Yao, Y.; Horke, S.; Foerstermann, U.; Li, H. Reciprocal regulation of endothelial nitric-oxide synthase and NADPH oxidase by betulinic acid in human endothelial cells (2007), J. Pharmacol. Exp. Ther., 322, 836-842.
[Li 2008b] Li, H.; Hortmann, M.; Daiber, A.; Oelze, M.; Ostad, M.A.; Schwarz, P.M.; Xu, H.; Xia, N.; Kleschyov, A.L.; Mang, C.; Warnholtz, A.; Muenzel, T.; Foerstermann, U. Cyclooxygenase 2-selective and nonselective nonsteroidal anti-inflammatory drugs induce oxidative stress by up-regulating vascular NADPH oxidases (2008), J. Pharmacol. Exp. Ther., 326, 745-753.
[Wang 2008] Wang, J.; Li, L.; Cang, H.; Shi, G.; Yi, J. NADPH oxidase-derived reactive oxygen species are responsible for the high susceptibility to arsenic cytotoxicity in acute promyelocytic leukemia cells (2008), Leuk. Res., 32, 429-436.
[El-Benna 2010] El-Benna, J.; Dang, P.M.; Perianin, A. Peptide-based inhibitors of the phagocyte NADPH oxidase (2010), Biochem. Pharmacol., 80, 778-785.
[Gao 2009] Gao, L.; Mann, G.E. Vascular NAD(P)H oxidase activation in diabetes: a double-edged sword in redox signalling (2009), Cardiovasc. Res., 82, 9-20.
[Wang 2010] Wang, S.; Zhang, M.; Liang, B.; Xu, J.; Xie, Z.; Liu, C.; Viollet, B.; Yan, D.; Zou, M.H. AMPKalpha2 deletion causes aberrant expression and activation of NAD(P)H oxidase and consequent endothelial dysfunction in vivo: role of 26S proteasomes (2010), Circ. Res., 106, 1117-1128.
[Maraldi 2009] Maraldi, T.; Prata, C.; Vieceli Dalla Sega, F.; Caliceti, C.; Zambonin, L.; Fiorentini, D.; Hakim, G. NAD(P)H oxidase isoform Nox2 plays a prosurvival role in human leukaemia cells (2009), Free Radic. Res., 43, 1111-1121.
[McCaffrey 2010] McCaffrey, R.L.; Schwartz, J.T.; Lindemann, S.R.; Moreland, J.G.; Buchan, B.W.; Jones, B.D.; Allen, L.A. Multiple mechanisms of NADPH oxidase inhibition by type A and type B Francisella tularensis (2010), J. Leukoc. Biol., 88, 791-805.
[Borbely 2010] Borbely, G.; Szabadkai, I.; Horvath, Z.; Marko, P.; Varga, Z.; Breza, N.; Baska, F.; Vantus, T.; Huszar, M.; Geiszt, M.; Hunyady, L.; Buday, L.; Orfi, L.; Keri, G. Small-molecule inhibitors of NADPH oxidase 4 (2010), J. Med. Chem., 53, 6758-6762.
[Laleu 2010] Laleu, B.; Gaggini, F.; Orchard, M.; Fioraso-Cartier, L.; Cagnon, L.; Houngninou-Molango, S.; Gradia, A.; Duboux, G.; Merlot, C.; Heitz, F.; Szyndralewiez, C.; Page, P. First in class, potent, and orally bioavailable NADPH oxidase isoform 4 (Nox4) inhibitors for the treatment of idiopathic pulmonary fibrosis (2010), J. Med. Chem., 53, 7715-7730.
[El-Benna 2012] El-Benna, J.; Dang, P.M.; Perianin, A. Towards specific NADPH oxidase inhibition by small synthetic peptides (2012), Cell. Mol. Life Sci., 69, 2307-2314.
[Lassegue 2012] Lassegue, B.; San Martin, A.; Griendling, K.K. Biochemistry, physiology, and pathophysiology of NADPH oxidases in the cardiovascular system (2012), Circ. Res., 110, 1364-1390.